EC 1.97.1.14: selenate reductase (quinol)

Class: Oxidoreductases (EC 1.-.-.-) > Other oxidoreductases (EC 1.97.-.-) > Other oxidoreductases (EC 1.97.1.-)
Reaction catalysed:
- selenite + a quinone + H2O = selenate + a quinol
Rhea reactions: selenite + a quinone + H2O = selenate + a quinol (RHEA:51636)
Comments:
- The enzyme, characterized from the bacterium Mesobacillus selenatarsenatis, is a membrane anchored type I molybdoenzyme.
- The enzyme is a complex comprising three heterologous subunits that contains a guanylyl molybdenum cofactor and multiple iron-sulfur clusters.
- The enzyme receives electrons directly from the membrane quinol pool and reduces selenate to selenite.
Cofactors recorded on its proteins: [4Fe-4S] cluster (2), Mo-bis(molybdopterin guanine dinucleotide) (1)

Swiss-Prot proteins (3 in 1 organisms):
- Mesobacillus selenatarsenatis (strain DSM 18680 / JCM 14380 / FERM P-15431 / SF-1): srdA (A0A0A8X0K1), srdB (A0A0A8X5N4), srdC (A0A0A8X338)
